mmu-miR-3069-5p
Mus musculus, miRTarBase

Content: experimentally tested microRNA to target interactions; genes are those of the organism named

Weak evidence from HITS-CLIP, PMID 19536157 (1):
Prex2

Weak evidence from HITS-CLIP, PMID 21258322 (4):
- Dcun1d3 (defective in cullin neddylation 1 domain containing 3)
- Dusp11 (dual specificity phosphatase 11 (RNA/RNP complex 1-interacting))
- Phc3 (polyhomeotic 3)
- Rab11b (RAB11B, member RAS oncogene family)

Weak evidence from HITS-CLIP, PMID 23142080 (5):
- Cemip (cell migration inducing protein, hyaluronan binding)
- Fyco1 (FYVE and coiled-coil domain containing 1)
- Med22 (mediator complex subunit 22)
- Peg10 (paternally expressed 10)
- Ubp1 (upstream binding protein 1)

Weak evidence from HITS-CLIP, PMID 25083871 (3):
- Mrm3 (mitochondrial rRNA methyltransferase 3)
- Stxbp5 (syntaxin binding protein 5 (tomosyn))
- Chmp5 (charged multivesicular body protein 5)
